MYF6: pathway-derived functional interactions
Reactome functional interaction network. Organism: Homo sapiens.

- MYF6 acts on [activation, expression control, inhibition] EP300.
- MYF6 acts on and is inhibited (-) by [activation, inhibition] HELLS, KLF16, MYCN, SMAD3, SMAD4.
- MYF6 is functionally linked, without direction, to [same complex, shared input] MEF2A, MEF2C, TCF3.
- MYF6 is functionally linked, without direction, to [same reaction] RARA, RXRA.
- MYF6 is inhibited by (-) [inhibition] SP1.